Organism: Prochlorococcus marinus (strain MIT 9303)

Sub-pathway: chorismate from D-erythrose 4-phosphate and phosphoenolpyruvate
Step 2 of 7: 3-dehydroquinate synthase, gene aroB (P9303_15571), UniProt A2C9Z1, EC 4.2.3.4
  7-phospho-2-dehydro-3-deoxy-D-arabino-heptonate = 3-dehydroquinate + phosphate [RHEA:21968]
  Cofactors: Co(2+), Zn(2+), NAD(+)
  Location: Cytoplasm
  Evidence for the pathway: by sequence model
Step 5 of 7: Shikimate kinase, gene aroK (P9303_02051), UniProt A2C650, EC 2.7.1.71
  shikimate + ATP = 3-phosphoshikimate + ADP + H(+) [RHEA:13121]
  Cofactors: Mg(2+)
  Location: Cytoplasm
  Evidence for the pathway: by sequence model
Step 6 of 7: 3-phosphoshikimate 1-carboxyvinyltransferase, gene aroA (P9303_18891), UniProt A2CAX1, EC 2.5.1.19
  3-phosphoshikimate + phosphoenolpyruvate => 5-O-(1-carboxyvinyl)-3-phosphoshikimate + phosphate [RHEA:21256]
  Location: Cytoplasm
  Evidence for the pathway: by sequence model
Step 7 of 7: Chorismate synthase, gene aroC (P9303_23791), UniProt A2CCA2, EC 4.2.3.5
  5-O-(1-carboxyvinyl)-3-phosphoshikimate = chorismate + phosphate [RHEA:21020]
  Cofactors: FMNH2
  Function: Catalyzes the anti-1,4-elimination of the C-3 phosphate and the C-6 proR hydrogen from 5-enolpyruvylshikimate-3-phosphate (EPSP) to yield chorismate, which is the branch point compound that serves as the starting substrate for the three terminal pathways of aromatic amino acid biosynthesis. This reaction introduces a second double bond into the aromatic ring system.
  Evidence for the pathway: by sequence model

Pathway: chorismate biosynthesis (metabolic intermediate biosynthesis) in Prochlorococcus marinus (strain MIT 9303).
